Module: Cationic antimicrobial peptide (CAMP) resistance, VraFG transporter
KEGG module M00730
Class: Signature modules > Gene set > Drug resistance

Required orthologs, block by block:
(1) two-component system, OmpR family, sensor histidine kinase GraS (graS, K19077)
(2) two-component system, OmpR family, response regulator protein GraR (graR, K19078)
(3) complex of cationic antimicrobial peptide transport system ATP-binding protein (vraF, K19079) + cationic antimicrobial peptide transport system permease protein (vraG, K19080)

Logical definition:
K19077 K19078 K19079+K19080

Pathways:
- Cationic antimicrobial peptide (CAMP) resistance (map01503)

Comment:
- Resistance mechanism: putative antimicrobial peptide (AMP) export

References:
- Falord M et al. GraXSR proteins interact with the VraFG ABC transporter to form a five-component system required for cationic antimicrobial peptide sensing and resistance in Staphylococcus aureus. Antimicrob Agents Chemother 56:1047-58 (2012) doi:10.1128/AAC.05054-11
- Yang SJ et al. The Staphylococcus aureus two-component regulatory system, GraRS, senses and confers resistance to selected cationic antimicrobial peptides. Infect Immun 80:74-81 (2012) doi:10.1128/IAI.05669-11
- Otto M. Staphylococcus epidermidis--the 'accidental' pathogen. Nat Rev Microbiol 7:555-67 (2009) doi:10.1038/nrmicro2182
